Pathway: urea degradation
Organism: Mycobacterium tuberculosis (strain ATCC 25618 / H37Rv)

Class: Nitrogen metabolism

Sub-pathway: CO(2) and NH(3) from urea (urease route)
Step 1 of 1: Urease subunit gamma, gene ureA (Rv1848), UniProt P9WFE7, EC 3.5.1.5
  urea + 2 H2O + H(+) = hydrogencarbonate + 2 NH4(+) [RHEA:20557] PMID:7559354
  Location: Cytoplasm
  Evidence for the pathway: by sequence model
Step 1 of 1: Urease subunit beta, gene ureB (Rv1849), UniProt P9WFE9, EC 3.5.1.5
  urea + 2 H2O + H(+) = hydrogencarbonate + 2 NH4(+) [RHEA:20557] PMID:7559354
  Location: Cytoplasm
  Evidence for the pathway: by sequence model
Step 1 of 1: Urease subunit alpha, gene ureC (Rv1850), UniProt P9WFF1, EC 3.5.1.5
  urea + 2 H2O + H(+) = hydrogencarbonate + 2 NH4(+) [RHEA:20557] PMID:7559354
  Cofactors: Ni cation
  Location: Cytoplasm
  Evidence for the pathway: by sequence model
